GAGE family
Organism: Homo sapiens
Source: HGNC, mainclass

Members (17):
GAGE1, GAGE10, GAGE12B, GAGE12F, GAGE12G, GAGE12H, GAGE12I, GAGE12J, GAGE13, GAGE2A, GAGE2B, GAGE2E, GAGE4, GAGE5, GAGE6, GAGE7, GAGE8